Drug: Letermovir (JAN/USAN/INN)
KEGG drug D10801
Also called: Prevymis (TN)

[Properties]
Formula: C29H28F4N4O4
Exact mass: 572.2047
Mol weight: 572.55

[Efficacy]
Antiviral

[Diseases]
Cytomegalovirus infection

[Targets]
HCMV DNA terminase complex

[Metabolism]
Transporter: SLCO1B1, SLCO1B3

[Interactions]
CYP induction: CYP2C9, CYP2C19
CYP inhibition: CYP3A
Transporter inhibition: ABCG2, SLCO1B1, SLCO1B3

[Class]
Antiviral
DG01937  Anti-cytomegalovirus agent
Metabolizing enzyme inhibitor
DG02852  CYP3A/CYP3A4 inhibitor
Metabolizing enzyme inducer
DG02886  CYP2C9 inducer
DG02885  CYP2C19 inducer
Transporter substrate
DG02856  SLCO1B1 substrate
DG02932  SLCO1B3 substrate
Transporter inhibitor
DG02862  ABCG2 inhibitor
DG02865  SLCO1B1 inhibitor
DG02907  SLCO1B3 inhibitor

[Classification]
Anatomical Therapeutic Chemical (ATC) classification > J ANTIINFECTIVES FOR SYSTEMIC USE > J05 ANTIVIRALS FOR SYSTEMIC USE > J05A DIRECT ACTING ANTIVIRALS > J05AX Other antivirals > J05AX18 Letermovir
USP drug classification > Antivirals > Anti-cytomegalovirus (CMV) Agents > Letermovir
Therapeutic category of drugs in Japan > 6  Agents against pathologic organisms and parasites > 62  Chemotherapeutics > 625  Antivirals > 6250  Antivirals
Drug groups > Antiviral > DG01937  Anti-cytomegalovirus agent
Drug groups > Metabolizing enzyme inhibitor > DG02852  CYP3A/CYP3A4 inhibitor
Drug groups > Metabolizing enzyme inducer > DG02886  CYP2C9 inducer
Drug groups > Metabolizing enzyme inducer > DG02885  CYP2C19 inducer
Drug groups > Transporter substrate > DG02856  SLCO1B1 substrate
Drug groups > Transporter substrate > DG02932  SLCO1B3 substrate
Drug groups > Transporter inhibitor > DG02862  ABCG2 inhibitor
Drug groups > Transporter inhibitor > DG02865  SLCO1B1 inhibitor
Drug groups > Transporter inhibitor > DG02907  SLCO1B3 inhibitor
Drug classes > Antiviral > DG01937  Anti-cytomegalovirus agent
Antimicrobials > Antivirals > Genome replication inhibitor > Other inhibitor
New drug approvals in the USA [br08319.html] > New molecular entities and new therapeutic biological products
New drug approvals in Europe [br08329.html] > European public assessment reports (EPAR) authorised medicine
New drug approvals in Japan [br08318.html] > Drugs with new active ingredients
New drug approvals in the USA, Europe and Japan [br08328.html] > Approval dates by FDA, EMA and PMDA
Drug metabolizing enzymes and transporters [br08309.html] > Drug metabolizing enzymes
Drug metabolizing enzymes and transporters [br08309.html] > Drug transporters

[Comment]
Treatment of human cytomegalovirus infection
Therapeutic category: 6250
ATC code: J05AX18
Product: D10801<JP/US>

[Cross-references]
PubChem: 316933537
